Organism: Escherichia coli str. K-12 substr. MG1655
Source: RegPrecise 3
Regulator type: RNA regulatory element
Size: 2 genes in 1 operons
Method: comparative genomics reconstruction; positions are relative to the first gene's start codon

Regulated operons:
Operon btuB-murI
  Element: TGTAGCATCCACTTG... at -254 (score 86)
  btuB (b3966): Outer membrane vitamin B12 receptor BtuB
  murI (b3967): Glutamate racemase (EC 5.1.1.3)

Regulon: Cobalamin regulon
Biological process: Cobalamin biosynthesis
Effector: Adenosylcobalamin
Regulator family: RF00174
Regulog: Cobalamin - Enterobacteriales
